Type: synthetic organic

Targets:
5-HT1A receptor [HTR1A] (antagonist; pKi 7.5; human; PMID 11512051)
5-HT1B receptor [HTR1B] (antagonist; pKi 6.5; human; PMID 11512051)

Ligand: (S)-flurocarazolol